EC 1.3.3.15: coproporphyrinogen III oxidase (coproporphyrin-forming)

Class: Oxidoreductases (EC 1.-.-.-) > Acting on the CH-CH group of donors (EC 1.3.-.-) > With oxygen as acceptor (EC 1.3.3.-)
Reaction catalysed:
- coproporphyrinogen III + 3 O2 = coproporphyrin III + 3 H2O2
Rhea reactions: coproporphyrinogen III + 3 O2 = coproporphyrin III + 3 H2O2 (RHEA:43436)
Comments:
- The enzyme, present in Gram-positive bacteria, participates in heme biosynthesis.
- It can also catalyze the reaction of EC 1.3.3.4 at a lower level.
Cofactors recorded on its proteins: FAD (7)
Pathways recorded on its proteins:
- Porphyrin-containing compound metabolism; protoheme biosynthesis (7)

Swiss-Prot proteins (7 in 7 organisms):
- Bacillus subtilis (strain 168): cgoX (P32397)
- Mycobacterium bovis (strain ATCC BAA-935 / AF2122/97): cgoX (P0A5A8)
- Mycobacterium leprae (strain TN): cgoX (Q50008)
- Mycobacterium tuberculosis (strain ATCC 25618 / H37Rv): cgoX (P9WMP1)
- Mycobacterium tuberculosis (strain CDC 1551 / Oshkosh): cgoX (P9WMP0)
- Propionibacterium freudenreichii subsp. freudenreichii: cgoX (O32434)
- Staphylococcus aureus (strain NCTC 8325 / PS 47): cgoX (Q2FXA5)
